An enzyme

[Reaction]
- an acyl-[acyl-carrier protein] + O-(2-acyl-sn-glycero-3-phospho)ethanolamine = an [acyl-carrier protein] + O-(1,2-diacyl-sn-glycero-3-phospho)ethanolamine

[Reactions in KEGG]
- Acyl-[acyl-carrier protein] + 2-Acyl-sn-glycero-3-phosphoethanolamine <=> Acyl-carrier protein + Phosphatidylethanolamine (R04864)

[Substrates]
- acyl-[acyl-carrier protein]; O-(2-acyl-sn-glycero-3-phospho)ethanolamine

[Products]
- [acyl-carrier protein]; O-(1,2-diacyl-sn-glycero-3-phospho)ethanolamine

[Pathways]
- Glycerophospholipid metabolism (map00564)

Name of this enzyme: acyl-[acyl-carrier-protein]---phospholipid O-acyltransferase
EC 2.3.1.40
Class: Transferases > Acyltransferases > Transferring groups other than aminoacyl groups
Systematic name: acyl-[acyl-carrier protein]:O-(2-acyl-sn-glycero-3-phospho)ethanolamine O-acyltransferase
Also called: acyl-[acyl-carrier protein]:O-(2-acyl-sn-glycero-3-phospho)-ethanolamine O-acyltransferase

[Orthologs]
- acyl-[acyl-carrier-protein]-phospholipid O-acyltransferase / long-chain-fatty-acid--[acyl-carrier-protein] ligase (aas, K05939): E. coli aas

[History]
- EC 2.3.1.40 created 1972

[References]
- Taylor SS and Heath EC. The incorporation of beta-hydroxy fatty acids into a phospholipid of Escherichia coli B. J Biol Chem 244:6605-16 (1969) PMID:4902888
